Category: Cadmium poisoning
Organism: Homo sapiens
Source: DisGeNet, disease

Members (3):
1. GPX4, HTT, SELENOP